Regulator: CCDC6-RET
Type: fusion protein
Organism: Homo sapiens
Identifier: SIGNOR-FP9

Targets:
1. CCDC6-RET (fusion protein) up-regulates the activity of SHC1 by binding. PMID 16946010